Organism: Homo sapiens

Regulation collected from pathway and interaction resources:
1. Binding partners, no direction known: MED4 [HuRI, IntAct; PMID 25416956, 32296183]; SSX2IP [HPRD, SPIKE; PMID 12007189, 16189514]

Intercellular roles and location: intracellular

Target: SSX3
Identifier: Q99909
Protein name: Protein SSX3